Reaction: acetate + hydroquinone = 4-hydroxyphenylacetate + H2O
Mass and charge balanced.
Compounds:
- acetate (MNXM26; chebi:30089), C2H3O2, charge -1, SMILES CC(=O)[O-]
- hydroquinone (MNXM376; chebi:17594), C6H6O2, charge 0, SMILES OC1=CC=C(O)C=C1
- 4-hydroxyphenylacetate (MNXM735208; chebi:48999), C8H7O3, charge -1, SMILES O=C([O-])CC1=CC=C(O)C=C1
- H2O (WATER; mnx:WATER), H2O, charge 0, SMILES [H]O[H]

The same reaction in each source database:
- ModelSEED: H2O + 4-Hydroxyphenylacetate = Acetate + Quinol

Names: aryl-ester hydrolase; 4-hydroxyphenylacetate esterase; 4-hydroxyphenylacetate hydrolase; R06893; RXN-13126.c; arylesterase
EC numbers: 3.1.1.-; 3.1.1.2 (arylesterase)
Source identifiers: ModelSEED rxn04702, ModelSEED rxn23405
MetaNetX MNXR149711
